Left side:
- monuron: CHEBI:38214; formula C9H11ClN2O, charge 0; SMILES CN(C)C(=O)Nc1ccc(Cl)cc1
- O2 [dioxygen]: CHEBI:15379; formula O2, charge 0; SMILES O=O
- 2 x reduced [2Fe-2S]-[ferredoxin]: GENERIC:10001; reactive part [2Fe-2S](1+) (CHEBI:33738)
- 2 x H(+) [hydron]: CHEBI:15378; formula H, charge 1; SMILES [H+]
Right side:
- 3-(4-chlorophenyl)-1-methylurea: CHEBI:157703; formula C8H9ClN2O, charge 0; SMILES CNC(=O)Nc1ccc(Cl)cc1
- formaldehyde: CHEBI:16842; formula CH2O, charge 0; SMILES C=O
- H2O [water]: CHEBI:15377; formula H2O, charge 0; SMILES O
- 2 x oxidized [2Fe-2S]-[ferredoxin]: GENERIC:10000; reactive part [2Fe-2S](2+) (CHEBI:33737)
Reaction SMILES (left to right): CN(C)C(=O)NC1=CC=C(Cl)C=C1.S1[Fe]S[Fe+]1.S1[Fe]S[Fe+]1.O=O.[H+].[H+]>>CNC(=O)NC1=CC=C(Cl)C=C1.[H]C([H])=O.S1[Fe+]S[Fe+]1.S1[Fe+]S[Fe+]1.[H]O[H]
Status: approved, chemically balanced.

Enzymes curated in Swiss-Prot (2 proteins, 1 organisms):
- Sphingobium sp. (strain YBL2): pdmA, N,N-dimethyl phenylurea N-demethylase subunit alpha (S5RR11; physiological direction left-to-right; experimental; PMID:24123738); pdmB, N,N-dimethyl phenylurea N-demethylase subunit beta (S5SC42; physiological direction left-to-right; experimental; PMID:24123738)

Literature: PMID:24123738

These participants make up RHEA:65784: monuron + 2 reduced [2Fe-2S]-[ferredoxin] + O2 + 2 H(+) = 3-(4-chlorophenyl)-1-methylurea + formaldehyde + 2 oxidized [2Fe-2S]-[ferredoxin] + H2O
Cross-references: MetaCyc RXN-21361
Specific form of: a 1,1-dimethyl-3-phenylurea + 2 reduced [2Fe-2S]-[ferredoxin] + O2 + 2 H(+) = a 1-methyl-3-phenylurea + formaldehyde + 2 oxidized [2Fe-2S]-[ferredoxin] + H2O (RHEA:65768)
